Olfml3 mouse PMID:32997357
Organism: Mus musculus
Type: Gene Ontology causal activity model

Steps, upstream to downstream:
1. activity of Olfml3 [PMID 32997357]
   is causally upstream of or within step 2 (pericyte cell differentiation) [PMID 32997357]
2. pericyte cell differentiation
   happens during: angiogenesis [PMID 32997357]
3. activity of Olfml3 [PMID 32997357]
   is causally upstream of or within step 4 (pericyte cell migration) [PMID 32997357]
4. pericyte cell migration
   happens during: angiogenesis [PMID 32997357]
5. activity of Olfml3 [PMID 32997357]
   is causally upstream of or within vasculature development [PMID 32997357]
6. activity of Olfml3 [PMID 32997357]
   is causally upstream of or within step 7 (cell proliferation in bone marrow) [PMID 32997357]
7. cell proliferation in bone marrow
   happens during: response to platelet-derived growth factor [PMID 32997357]
8. activity of Olfml3 [PMID 32997357]
   is causally upstream of or within platelet-derived growth factor receptor-beta signaling pathway [PMID 32997357]
9. activity of Olfml3 [PMID 32997357]
   is causally upstream of or within step 10 (cell adhesion) [PMID 32997357]
10. cell adhesion
   input: endothelial cell [PMID 32997357]
   occurs in: pericyte [PMID 32997357]

Gene products: Olfml3